Histidine kinase (pmrB, UniProt G1E6H3)

Organism: Escherichia coli K-12 MG1655
General function: phosphorelay sensor kinase activity

Gene Ontology
Function: ATP binding; integral component of membrane; intracellular; phosphorelay sensor kinase activity